testosterone enanthate
Homo sapiens, Comparative Toxicogenomics Database, MeSH C004648

Testosterone enanthate affects the expression of mRNA:
- ABCA7, ABHD2, ABLIM3, ACBD3, ACVR2B, ADAM21, ADAMTSL3, ADNP2, AGGF1, AGO3, AKAP13, AKR1C1, AKR1C2, AKR1C3, ALDH1A3, ALDH1B1, ALKBH4, AMOT, ANAPC5, ANGPT1, ANK1, ANK3, ANKRD2, AP2B1, AP4S1, API5, APOBEC3C, APP, AREG, ARMCX3, ARPC1B, ASB13, ASPN, ASS1, ASTN2, ATP2B1, ATP6V1A, ATP8B1, B4GALT4, BAG5, BAZ1A, BBX, BCLAF1, BCORL1, BHMT2, BLTP2, BMP2K, BNIP3L, BPTF, BRD2, BTD, C1orf54, C1QA, CAMKMT, CAMSAP2, CAPN2, CAPN6, CASP6, CAVIN1, CBR1, CBX5, CCDC85B, CCHCR1, CCNE2, CCR1, CCS, CD151, CD53, CDK1, CDKAL1, CEP104, CEP57, CES2, CFH, CHD4, CHD8, CKAP2, CKS2, CLCN3, CLEC2B, CLIC4, IFT38, CNOT3, CNOT4, COL14A1, COL1A1, COL1A2, COL3A1, COL4A2, COL5A1, COL5A2, COL6A1, COL6A2, CPNE3, CCPG1, CRIM1, CTDP1, CTSS, CUL5, CYBA, CYTIP, DAB2, ASAP3, DDX17, DDX24, DDX3Y, DESI2, DHRS4, DHX29, DHX38, DIAPH2, DIP2A, DKK2, DNAJB14, DNAJC4, DNAJC7, DNPH1, DPT, DSN1, E2F3, ECT2, EDNRA, EDNRB, EFEMP2, EFNB2, EHBP1L1, EIF2AK2, EIF2S1, EIF4G1, EIF4G3, ELF1, ELK1, ELOA, ELP5, EMC1, EMD, ENG, ENPP1, ENTPD1, EPHB4, EPRS1, ERAP2, ERC1, ESF1, ESRRG, EXTL1, EZR, FAF2, FAM149A, FAM162A (PMID 17440010)
- FANCC, FASTK, FBXO40, FCER1G, FCGR2A, FERMT2, FEZ1, FHIT, FKBP4, FKBP5, FKBP8, FLRT2, FMO2, FRZB, FXR1, FXR2, GALK2, GBP1, GBP2, GCAT, GID4, GLG1, GNB1, GNL3L, GOLGA1, GOLGA2, GOLGA4, GOLIM4, GPATCH8, GPC1, GPM6B, GPSM2, GREM1, GSK3B, GSTM1, GTPBP8, HADHA, HBG1, HBG2, HCK, HCLS1, HEPH, HIBCH, HIPK1, HIVEP2, HLA-DPA1, HLA-DQA1, HLA-DQB1, HNRNPC, HNRNPR, HOXA7, HOXB6, HOXB7, HPS1, HSP90B1, HSPA1B, HSPA4, HTATIP2, HTATSF1, HYAL4, IDO1, IDS, EIF5B, IFI16, IFI27, IFI44L, IFI6, IFIT3, IL10RB, IL6R, IL6ST, INPPL1, INTS6, IRF9, ISG15, ITGAV, KCNJ12, KDM5A, KDM6A, KLHL24, KMT2A, KPNB1, KRAS, LAMA4, LAPTM5, LDAF1, LIMK2, LIMS1, LINC00520, LINC00526, LOXL2, LPAR6, LRRC8B, LTBP1, LTBP3, LUC7L3, LUM, MACF1, MAN2B2, MAPT, MARCKS, MBD4, MBNL2, MED8, METTL4, MLEC, MPDZ, MPHOSPH9, MRPS31, MRPS6, MSL2, MSN, MTUS1, MX1, MX2, MXD4, MXRA5, MYH11, MYH3, MYL5, MYO9A, N4BP2L2, NAA15, NDNF, NDRG2, NEK1, NES, NEURL1, NFATC2IP, NKTR, NLK, NNMT, NPEPPS, OAS2, OAZ2, OGDH, OGFOD2, OGFR, ORC4, OSBPL8, P3H4, PALLD, PALM2AKAP2, PARD3, PCDH17, PCYOX1, PDCD4, PDE4DIP, PDK4, PDP1 (PMID 17440010)
- PDXK, PFKL, PGGHG, PHF14, PHF3, PHLDA1, PICALM, PITPNA, PLEKHA1, PLOD2, PLPP3, PMVK, PPIB, PPIG, PPM1A, PPP1R12A, PPP1R3A, PPP1R7, PPP1R9A, PPP4C, PRF1, PRKAA2, PRKAB2, PRKACB, PRKAR2A, PRKG1, PROX1, PRRC2C, PRSS22, PRUNE2, PSME4, PSPH, PTBP1, PTCD2, PTMA, PTN, PTPN4, PTPRD, PVALB, PWWP3A, PXDN, RAB14, RAB27A, RAD50, RANBP2, RAP2A, RAPGEF2, RBBP5, RBL2, RBM25, RBM41, RETREG3, RGN, RHOBTB3, RNGTT, RPL30, RRAD, RRBP1, RRP7A, RSAD2, RSL1D1, RSRC1, RUFY3, RXRB, SART3, SCAF11, SCAMP1, SCD, SCPEP1, SCRG1, SEC14L1, SEC23B, SEC23IP, SEC61A1, SEL1L3, SERBP1, SERPINA3, SF3B1, SFXN3, SGK3, SLC16A7, SLC25A16, SLC2A14, SLC35D1, SLC38A4, SLC38A6, SLC4A7, SLCO1A2, SMAD4, SMAD5, SMC2, SMC3, SMC5, SMG1, SNAP29, SNAPC1, SNCA, SNRNP35, SNRPE, SNRPN, SORBS1, SOS1, SOS2, SOX4, SP110, SPAG9, SQSTM1, SRPK2, SRPX, SRRM2, SRSF6, SSB, SSBP1, SSPN, ST3GAL6, ST7, STAT1, STK10, STK38, STRN3, SUGP2, SYNCRIP, TBX1, TCAF1, TCAP, TCF25, TCOF1, TGOLN2, THBS4, THNSL1, TIE1, TIMP3, TIPIN, TIPRL, TLR3, TMBIM1, TMEM11, TMEM259, TMF1, TNFSF10, TNPO1, TNPO3, TOR3A, TOX4, TPD52L1, TPD52L2, TPR, TRA2A, TRAPPC6A, TRIL (PMID 17440010)
- TRIM16, TRIM38, TSHZ1, TTC3, TTC9, TWF2, TXNIP, TYRP1, UBE2W, UBN1, UBXN4, UFL1, UGCG, USP1, USP2, USP31, USP33, USP34, USP47, VASP, VCP, WASHC4, WASL, WDR18, WDR46, WDR48, WIPF1, WNK1, WWP2, YEATS2, YKT6, YWHAB, ZEB1, ZFP37, ZFTRAF1, ZGPAT, ZIC1, ZMYM1, ZMYM5, ZNF148, ZNF264, ZNF44, ZNF443, ZNF510, ZNF562 (PMID 17440010)

Testosterone enanthate results in increased expression of mRNA:
- AR, ATRX, NCOA3, NFAT5, RORA, SPEN, TCF4 (PMID 17440010)

Testosterone enanthate results in increased expression of protein:
- F2, SERPINC1 (PMID 8585008)

Testosterone enanthate results in decreased expression of protein:
- PROC, PROS1 (PMID 8585008)

Testosterone enanthate results in increased phosphorylation of protein:
- AKT1 (PMID 17440010)

Testosterone enanthate results in increased activity of protein:
- AR (PMID 23294483)

Testosterone enanthate results in decreased susceptibility to protein:
- CGB3 (PMID 21427060)

Interactions in context:
- [cetrorelix co-treated with testosterone enanthate co-treated with Desogestrel] results in decreased expression of APOE mRNA (PMID 18160741)
- [cetrorelix co-treated with testosterone enanthate] results in decreased expression of APOE mRNA (PMID 18160741)
- [cetrorelix co-treated with testosterone enanthate co-treated with Desogestrel] results in decreased expression of CCN5 mRNA (PMID 18160741)
- [cetrorelix co-treated with testosterone enanthate] results in decreased expression of CCN5 mRNA (PMID 18160741)
- testosterone enanthate inhibits the reaction [CGB3 protein results in increased abundance of Androgens] (PMID 21427060)
- [cetrorelix co-treated with testosterone enanthate] results in decreased expression of CHGA mRNA (PMID 18160741)
- [cetrorelix co-treated with testosterone enanthate co-treated with Desogestrel] results in increased expression of CST9L mRNA (PMID 18160741)
- [cetrorelix co-treated with testosterone enanthate] results in increased expression of CST9L mRNA (PMID 18160741)
- [cetrorelix co-treated with testosterone enanthate] results in decreased expression of CYB5A mRNA (PMID 18160741)
- [cetrorelix co-treated with testosterone enanthate co-treated with Desogestrel] results in decreased expression of CYP11A1 mRNA (PMID 18160741)
- [cetrorelix co-treated with testosterone enanthate] results in decreased expression of CYP11A1 mRNA (PMID 18160741)
- [cetrorelix co-treated with testosterone enanthate co-treated with Desogestrel] results in decreased expression of CYP17A1 mRNA (PMID 18160741)
- [cetrorelix co-treated with testosterone enanthate] results in decreased expression of CYP17A1 mRNA (PMID 18160741)
- [cetrorelix co-treated with testosterone enanthate co-treated with Desogestrel] results in increased expression of DDR1 mRNA (PMID 18160741)
- [cetrorelix co-treated with testosterone enanthate] results in increased expression of DDR1 mRNA (PMID 18160741)
- [cetrorelix co-treated with testosterone enanthate co-treated with Desogestrel] results in decreased expression of DHCR24 mRNA (PMID 18160741)
- [cetrorelix co-treated with testosterone enanthate] results in decreased expression of DHCR24 mRNA (PMID 18160741)
- [cetrorelix co-treated with testosterone enanthate co-treated with Desogestrel] results in decreased expression of DPEP3 mRNA (PMID 18160741)
- [cetrorelix co-treated with testosterone enanthate] results in decreased expression of DPEP3 mRNA (PMID 18160741)
- [FSHB protein co-treated with testosterone enanthate] results in increased abundance of Dihydrotestosterone (PMID 8263139)
- [FSHB protein co-treated with testosterone enanthate] results in increased abundance of Estradiol (PMID 8263139)
- [FSHB protein co-treated with testosterone enanthate] results in increased abundance of Testosterone (PMID 8263139)
- [cetrorelix co-treated with testosterone enanthate] results in decreased expression of GSTA2 mRNA (PMID 18160741)
- [cetrorelix co-treated with testosterone enanthate co-treated with Desogestrel] results in decreased expression of HMGCS2 mRNA (PMID 18160741)
- [cetrorelix co-treated with testosterone enanthate] results in decreased expression of HMGCS2 mRNA (PMID 18160741)
- [cetrorelix co-treated with testosterone enanthate] results in decreased expression of HSD17B6 mRNA (PMID 18160741)
- [cetrorelix co-treated with testosterone enanthate co-treated with Desogestrel] results in decreased expression of INSL3 mRNA (PMID 18160741)
- [cetrorelix co-treated with testosterone enanthate] results in decreased expression of INSL3 mRNA (PMID 18160741)
- [cetrorelix co-treated with testosterone enanthate] results in decreased expression of MSMO1 mRNA (PMID 18160741)
- [cetrorelix co-treated with testosterone enanthate co-treated with Desogestrel] results in decreased expression of PAPSS2 mRNA (PMID 18160741)
- [cetrorelix co-treated with testosterone enanthate] results in decreased expression of PAPSS2 mRNA (PMID 18160741)
- PDE7B protein results in increased hydrolysis of testosterone enanthate (PMID 21383644)
- PDE7B protein results in increased metabolism of testosterone enanthate (PMID 21383644)
- [cetrorelix co-treated with testosterone enanthate co-treated with Desogestrel] results in decreased expression of PGRMC1 mRNA (PMID 18160741)
- [cetrorelix co-treated with testosterone enanthate] results in decreased expression of PGRMC1 mRNA (PMID 18160741)
- [cetrorelix co-treated with testosterone enanthate co-treated with Desogestrel] results in decreased expression of PROK1 mRNA (PMID 18160741)
- [cetrorelix co-treated with testosterone enanthate] results in decreased expression of PROK1 mRNA (PMID 18160741)
- [cetrorelix co-treated with testosterone enanthate] results in decreased expression of PRPS2 mRNA (PMID 18160741)
- [cetrorelix co-treated with testosterone enanthate co-treated with Desogestrel] results in decreased expression of RHOB mRNA (PMID 18160741)
- [cetrorelix co-treated with testosterone enanthate] results in decreased expression of RHOB mRNA (PMID 18160741)
- [cetrorelix co-treated with testosterone enanthate] results in decreased expression of STAR mRNA (PMID 18160741)
- [cetrorelix co-treated with testosterone enanthate co-treated with Desogestrel] results in decreased expression of SYCP1 mRNA (PMID 18160741)
- [cetrorelix co-treated with testosterone enanthate] results in decreased expression of SYCP1 mRNA (PMID 18160741)
- [cetrorelix co-treated with testosterone enanthate co-treated with Desogestrel] results in decreased expression of TAF4B mRNA (PMID 18160741)
- [cetrorelix co-treated with testosterone enanthate] results in decreased expression of TAF4B mRNA (PMID 18160741)
- [cetrorelix co-treated with testosterone enanthate co-treated with Desogestrel] results in decreased expression of TEX19 mRNA (PMID 18160741)
- [cetrorelix co-treated with testosterone enanthate] results in decreased expression of TEX19 mRNA (PMID 18160741)

Effects on cell and tissue processes:
- [cetrorelix co-treated with testosterone enanthate co-treated with Desogestrel] results in decreased spermatogenesis, in Semen (PMID 18160741)
- [cetrorelix co-treated with testosterone enanthate] results in decreased spermatogenesis, in Semen (PMID 18160741)
- [Desogestrel co-treated with testosterone enanthate] results in decreased spermatogenesis (PMID 11020511)
- [Levonorgestrel co-treated with testosterone enanthate] results in decreased spermatogenesis (PMID 11020511)
- Levonorgestrel promotes the reaction [testosterone enanthate results in decreased spermatogenesis], in Testis (PMID 10386821)
- [testosterone enanthate co-treated with Levonorgestrel] results in decreased spermatogenesis, in Testis (PMID 15867009)
- testosterone enanthate results in decreased spermatogenesis (PMID 3297020)
- testosterone enanthate results in decreased spermatogenesis, in Testis (PMID 10386821, 3567493)
- testosterone enanthate results in decreased spermatogenesis, in Semen (PMID 7558380)
